Organism: Escherichia fergusonii (strain ATCC 35469 / DSM 13698 / CCUG 18766 / IAM 14443 / JCM 21226 / LMG 7866 / NBRC 102419 / NCTC 12128 / CDC 0568-73)

Sub-pathway: D-glycero-alpha-D-manno-heptose 7-phosphate and D-glycero-beta-D-manno-heptose 7-phosphate from sedoheptulose 7-phosphate
Step 1 of 1: Phosphoheptose isomerase, gene gmhA (EFER_0248), UniProt B7LW94, EC 5.3.1.28
  2 D-sedoheptulose 7-phosphate = D-glycero-alpha-D-manno-heptose 7-phosphate + D-glycero-beta-D-manno-heptose 7-phosphate [RHEA:27489]
  Cofactors: Zn(2+)
  Location: Cytoplasm
  Function: Catalyzes the isomerization of sedoheptulose 7-phosphate in D-glycero-D-manno-heptose 7-phosphate.
  Evidence for the pathway: by sequence model

Pathway: D-glycero-D-manno-heptose 7-phosphate biosynthesis (carbohydrate biosynthesis) in Escherichia fergusonii (strain ATCC 35469 / DSM 13698 / CCUG 18766 / IAM 14443 / JCM 21226 / LMG 7866 / NBRC 102419 / NCTC 12128 / CDC 0568-73).
